Organism: Homo sapiens
Category: Metabolite Pathway / Drug Action

Summary
Netilmicin is a member of the aminoglycoside family of antibiotics that is produced by fermentation of Micromonospora inyoensis. Netilmicin can effectively against a wide variety of pathogenic bacteria such as E.coli, Citrobacter sp., etc. Netilmicin can also effectively against Hemophilus influenzae, Salmonella sp. and others in vitro. However, netilmicin are ineffective against anaerobic bacteria, fungi and viruses. Netilmicin binds irreversibly to the bacterial 30S ribosomal subunit protein and 16S rRNA and prevents the formation of the initiation complex with messenger RNA. Binding of netilmicin can cause misreading of mRNA which result in insertion of incorrect amino acids to polypeptide. This lead to nonfunctional or toxic peptides of protein complex.

Reactions
1. Adenosine triphosphate => Adenosine monophosphate + Pyrophosphate

Regulation
Inhibition (-): Bacterial Ribosome (rplS) [Cytoplasm]; Netilmicin [Cytoplasm]; Netilmicin inhibits Bacterial Ribosome

Linked pathways
Netilmicin inhibits Bacterial Ribosome

Proteins
Bacterial Ribosome (rplS, P0A7K6)

Metabolites
Adenosine monophosphate; Adenosine triphosphate; Netilmicin; Pyrophosphate

Pathway: Netilmicin Action Pathway (SMP0000257, PW000355)